Pathway figure: Signalling pathways involved in airway smooth muscle contraction
Paper: Airway Smooth Muscle Hypercontractility in Asthma. Rachid Berair, et al. J Allergy (Cairo). 2013;2013:185971. PMC3613096, Figure 2
Text mining of the figure suggests these Homo sapiens genes: CD38, NOX4, RHOA

Caption: Overview of the signalling pathways involved in airway smooth muscle contraction. The contractile agonist interacts with its specific G-protein-coupled receptor (GPCR) leading to the activation of phospholipase C (PLC) which hydrolyzes phosphatidylinositol bisphosphate (PIP2) leading to the formation of two-second messengers, inositol triphosphate (IP3), and diacylglycerol (DAG). IP3 interacts with its receptor (IP3R) on the sarcoplasmic reticulum (SR) leading to the release of calcium ions Ca2+ which in turn, through forming a complex with calmodulin, activates myosin light chain kinase (MLCK). MLCK phosphorylates regulatory myosin light chain (rMLC) to form p-MLC which leads to myosin and actin crossbridging and contraction. p-MLC is deactivated by the action of myosin light chain phosphatase (MLCP). Both DAG, through its action on protein kinase C (PKC), and RhoA, through its target Rho Kinase (RhoK), have an inhibitory action on MLCP through phosphorylation. Interaction of agonist with GPCR also activates both CD38/cADPR and Rho/RhoK pathways, although the exact mechanism is not fully known. CD38/cADPR activation leads to the release of Ca2+ from SR through ryanodine receptors (RyR) channels. Nicotinamide adenine dinucleotide phosphate oxidase type 4 (NOX4) generates reactive oxygen species (ROS) which may affect ASM calcium homeostasis and subsequently ASM contraction through their action on the CD38/cADPR pathway. Red stars ★ indicate signalling points with abnormalities suspected of driving hypercontractility in asthmatic ASM.
